Tetrahydrofolate biosynthesis I

Organism: Oryza sativa
Source: Plant Reactome R-OSA-1119265; GO: tetrahydrofolate biosynthetic process (GO:0046654)

tetrahydrofolate biosynthesis I: folic acid biosynthesis, folate biosynthesis
Developed by Gramene.org

Part of: Cofactor biosyntheses

Steps in order:

(1) GTP cyclohydrolase I
Reaction: GTP + H2O -> HCOOH + DHNTP
Location: cytosol
Enzyme or catalyst: GTP cyclohydrolase I (LOC_OS04G56710.1), GTP cyclohydrolase I activity (EC 3.5.4.16)
GTP is converted to 7,8-dihydroneopterin 3'-triphosphate by enzymatic activity of GTP cyclohydrolase I.
Where:
  HCOOH = formate
  DHNTP = 7,8-dihydroneopterin 3'-triphosphate(4-)
Next: step 2

(2) 7,8-dihydroneopterin 3'-triphosphate+H2O->dihydroneopterin phosphate+diphosphate
Reaction: DHNTP + H2O -> dihydroneopterin phosphate + PPi
Location: cytosol
7,8-dihydroneopterin 3'-triphosphate is converted to dihydroneopterin phosphate by enzymatic activity of an unknown gene product.
Where:
  dihydroneopterin phosphate = 7,8-dihydroneopterin 3'-phosphate
Next: step 3

(3) dihydroneopterin phosphate+H2O->dihydro-neo-pterin+phosphate
Reaction: dihydroneopterin phosphate + H2O -> dihydroneopterin + Pi
Location: cytosol
Dihydroneopterin phosphate is converted to dihydro-neo-pterin by enzymatic activity of an unknown gene product.
Where:
  dihydroneopterin = 7,8-dihydroneopterin
Next: step 4

(4) dihydroneopterin aldolase
Reaction: dihydroneopterin -> glycolaldehyde + 6-hydroxymethyl-dihydropterin
Location: cytosol
Enzyme or catalyst: dihydroneopterin aldolase, dihydroneopterin aldolase activity (EC 4.1.2.25)
Dihydro-neo-pterin is converted to 6-hydroxymethyl-dihydropterin by enzymatic activity of dihydroneopterin aldolase.
Where:
  dihydroneopterin aldolase = any of dihydroneopterin aldolase (LOC_OS08G44210.1) (Os08g0556200), dihydroneopterin aldolase (LOC_OS06G06100.1) (Os06g0154600), dihydroneopterin aldolase (LOC_OS09G38759.1) (Os09g0560500)
Next: step 5

(5) 2-amino-4-hydroxy-6-hydroxymethyldihydropteridine pyrophosphokinase
Reaction: 6-hydroxymethyl-dihydropterin + ATP -> 2-amino-4-hydroxy-6-hydroxymethyl-7,8-dihydropteridine diphosphate + AMP
Location: cytosol
Enzyme or catalyst: 2-amino-4-hydroxy-6-hydroxymethyldihydropteridine diphosphokinase, 2-amino-4-hydroxy-6-hydroxymethyldihydropteridine diphosphokinase activity (EC 2.7.6.3)
6-hydroxymethyl-dihydropterin is converted to 2-amino-4-hydroxy-6-hydroxylmethyl-7,8-dihydropteridine diphosphate by enzymatic activity of 2-amino-4-hydroxy-6-hydroxymethyldihydropteridine pyrophosphokinase.
Where:
  2-amino-4-hydroxy-6-hydroxymethyl-7,8-dihydropteridine diphosphate = (2-amino-4-hydroxy-7,8-dihydropteridin-6-yl)methyl trihydrogen diphosphate
  2-amino-4-hydroxy-6-hydroxymethyldihydropteridine diphosphokinase = any of folic acid synthesis protein (LOC_OS07G42632.1) (Os07g0618500), OsFBX395 - F-box domain containing protein (LOC_OS11G03680.1)
Next: step 8

(6) aminodeoxychorismate synthase
Reaction: CRSM [plastid stroma] + L-Gln [cytosol] -> 4-amino-4-deoxychorismate [cytosol] + L-Glu [cytosol]
Chorismate is converted to 4-amino-4-deoxychorismate by enzymatic activity of an unknown gene product.
Where:
  CRSM = chorismic acid
  L-Gln = L-glutamine zwitterion
  4-amino-4-deoxychorismate = 4-amino-4-deoxychorismic acid
  L-Glu = L-glutamate(1-)
Next: step 7

(7) aminodeoxychorismate lyase
Reaction: 4-amino-4-deoxychorismate -> ABENZ + PYR
Location: cytosol
4-amino-4-deoxychorismate is converted to p-aminobenzoate by enzymatic activity of an unknown gene product.
Where:
  ABENZ = 4-aminobenzoic acid
  PYR = pyruvate
Next: step 8
Leads on, in another pathway, to: p-aminobenzoate+UDP-D-glucose->p-aminobenzoate-beta-D-glucopyranosyl ester+UDP (in Tetrahydrofolate biosynthesis II)

(8) Dihydropteroate synthase
Reaction: ABENZ + 2-amino-4-hydroxy-6-hydroxymethyl-7,8-dihydropteridine diphosphate -> 7,8-dihydropteroate + PPi
Location: cytosol
Enzyme or catalyst: dihydropteroate synthase, dihydropteroate synthase activity (EC 2.5.1.15)
Where:
  7,8-dihydropteroate = 7,8-dihydropteroic acid
  dihydropteroate synthase = any of folic acid synthesis protein (LOC_OS07G42632.1) (Os07g0618500), vacuolar protein-sorting protein bro1 (LOC_OS10G35250.1) (Os10g0495300)
Next: step 9

(9) dihydrofolate synthetase
Reaction: 7,8-dihydropteroate + ATP + L-Glu -> DHF + ADP + Pi
Location: cytosol
7,8-dihydropteroate is converted to 7,8-dihydrofolate by enzymatic activity of an unknown gene product.
Where:
  DHF = dihydrofolate(2-)
Next: step 10

(10) dihydrofolate reductase
Reaction: DHF + NADPH + H+ -> NADP+ + THF
Location: cytosol
Enzyme or catalyst: dihydrofolate reductase, dihydrofolate reductase activity (EC 1.5.1.3)
7,8-dihydrofolate is converted to tetrahydrofolate by enzymatic activity of dihydrofolate reductase.
Where:
  THF = (6S)-5,6,7,8-tetrahydrofolate(2-)
  dihydrofolate reductase = any of bifunctional dihydrofolate reductase-thymidylate synthase (LOC_OS12G26060.1) (Os12g0446900), bifunctional dihydrofolate reductase-thymidylate synthase (LOC_OS11G29390.1) (Os11g0484400)
Leads on, in another pathway, to: folylpolyglutamate synthetase (in Tetrahydrofolate biosynthesis II); tetrahydrofolate synthase (in Tetrahydrofolate biosynthesis II); Glycine hydroxymethyltransferase (in Glycine biosynthesis I); Glycine hydroxymethyltransferase II (in Folate polyglutamylation I)

(11) methenyltetrahydrofolate cyclohydrolase
Reaction: 5,10-methenyl-THF + H2O -> 10-formyl-THF
Location: cytosol
5,10-methenyl-THF is converted to N10-formyl-THF by enzymatic activity of an unknown gene product.
Where:
  5,10-methenyl-THF = (6R)-5,10-methenyltetrahydrofolate
  10-formyl-THF = 10-formyltetrahydrofolate(2-)
Follows, from another pathway: Formate--tetrahydrofolate ligase (in Folate polyglutamylation I)
Next: step 12
Leads on, in another pathway, to: an N10-formyl-tetrahydrofolate+L-glutamate+ATP->an N10-formyl-tetrahydrofolate+ADP+phosphate (in Folate polyglutamylation I)

(12) phosphoribosylglycinamide formyltransferase
Reaction: 10-formyl-THF + PRGA -> N-Formyl-GAR + THF
Location: cytosol
Enzyme or catalyst: phosphoribosylglycinamide formyltransferase, phosphoribosylglycinamide formyltransferase activity (EC 2.1.2.2)
N10-formyl-THF is converted to tetrahydrofolate by enzymatic activity of phosphoribosylglycinamide formyltransferase.
Where:
  PRGA = N(1)-(5-phospho-beta-D-ribosyl)glycinamide(1-)
  N-Formyl-GAR = N(2)-formyl-N(1)-(5-phospho-beta-D-ribosyl)glycinamide(2-)
  phosphoribosylglycinamide formyltransferase = any of formyl transferase (LOC_OS05G18790.1), formyl transferase (LOC_OS08G39160.1) (Os08g0500900)

Members (11): LOC_OS04G56710.1, LOC_Os05g18790, LOC_Os11g03680, Os06g0154600, Os07g0618500, Os08g0500900, Os08g0556200, Os09g0560500, Os10g0495300, Os11g0484400, Os12g0446900